Hepatitis B Surface Antigens
Mus musculus, Comparative Toxicogenomics Database, MeSH D006514

Hepatitis B Surface Antigens results in increased expression of protein:
- Lipa, Mgat1, Plin2 (PMID 31570772)

Hepatitis B Surface Antigens results in increased expression of mRNA:
- Plin2 (PMID 31570772)

Hepatitis B Surface Antigens results in decreased expression of protein:
- Plin4 (PMID 31570772)

Interactions in context:
- Hepatitis B Surface Antigens affects the reaction [CNR1 protein affects the expression of ACACA protein] (PMID 31570772)
- CNR1 protein affects the reaction [Hepatitis B Surface Antigens results in increased expression of LIPA protein] (PMID 31570772)
- CNR1 protein affects the reaction [Hepatitis B Surface Antigens results in increased expression of PLIN2 mRNA] (PMID 31570772)
- CNR1 protein affects the reaction [Hepatitis B Surface Antigens results in increased expression of PLIN2 protein] (PMID 31570772)
- Hepatitis B Surface Antigens affects the reaction [CNR1 protein affects the expression of FASN protein] (PMID 31570772)
- Hepatitis B Surface Antigens affects the reaction [CNR1 protein affects the expression of PLIN2 mRNA] (PMID 31570772)
- [Hepatitis B Surface Antigens co-treated with CNR1 protein] affects the expression of PLIN3 protein (PMID 31570772)
- [Hepatitis B Surface Antigens co-treated with CNR1 protein] affects the expression of PLIN5 protein (PMID 31570772)

Effects on cell and tissue processes:
- Hepatitis B Surface Antigens affects fatty acid metabolic process, in Liver (PMID 31570772)
- [Hepatitis B Surface Antigens affects fatty acid metabolic process] which results in increased abundance of methyl oleate, in Liver (PMID 31570772)
- CNR1 protein affects the reaction [Hepatitis B Surface Antigens results in increased lipid droplet formation], in Liver (PMID 31570772)
- Hepatitis B Surface Antigens results in increased lipid droplet formation, in Liver (PMID 31570772)
- [baicalin results in increased negative regulation of viral translation] which results in decreased secretion of Hepatitis B Surface Antigens, in Serum (PMID 32687838)
